TAS2R19
Organism: Homo sapiens
Protein name: Taste receptor type 2 member 19

Ligands in cell-cell communication lists:
- (-)-alpha-Narcotine: listed by MetaLinksDB; metabolite binding; score 900
- (±)-alpha-Narcotine: listed by MetaLinksDB; metabolite binding; score 900
- 2-Ethylpyrazine: listed by MetaLinksDB; metabolite binding; score 900
- Amygdalin: listed by MetaLinksDB; metabolite binding; score 900
- Arbutin: listed by MetaLinksDB; metabolite binding; score 900
- Coumarin: listed by MetaLinksDB; metabolite binding; score 900
- Isohumulone A: listed by MetaLinksDB; metabolite binding; score 900
- Quassin: listed by MetaLinksDB; metabolite binding; score 900